EEF1A1P32 (Homo sapiens): relations recorded in Comparative Toxicogenomics Database

EEF1A1P32 is affected by butanal [PMID 26079696].